Acrodysostosis
KEGG disease H02211
Category: Congenital malformation

Acrodysostosis (ACRDYS) is a rare autosomal dominant condition characterized by nasal hypoplasia, peripheral dysostosis, variable short stature, and intellectual impairment. Recently, mutations in PRKAR1A have been identified in individuals with acrodysostosis and resistance to multiple hormones. And it has been reported that PDE4D mutations are another cause of acrodysostosis. PDE4D regulates cAMP concentration.

[Genes]
  (ACRDYS1) PRKAR1A (protein kinase cAMP-dependent type I regulatory subunit alpha)
  (ACRDYS2) PDE4D (phosphodiesterase 4D)

[Pathways]
  Parathyroid hormone synthesis, secretion and action (hsa04928)
  cAMP signaling pathway (hsa04024)

[Classification]
  Human diseases in ICD-11 classification > 20 Developmental anomalies > Multiple developmental anomalies or syndromes > LD2F  Syndromes with multiple structural anomalies, without predominant body system involvement

[Cross-references]
  ICD-11: LD2F.16
  MeSH: C538179
  OMIM: 101800 614613

[References]
  Linglart A et al. Recurrent PRKAR1A mutation in acrodysostosis with hormone resistance. N Engl J Med 364:2218-26 (2011) doi:10.1056/NEJMoa1012717
  Michot C et al. Exome sequencing identifies PDE4D mutations as another cause of acrodysostosis. Am J Hum Genet 90:740-5 (2012) doi:10.1016/j.ajhg.2012.03.003
